Relations of Homo sapiens NTAQ1 in Comparative Toxicogenomics Database, through Pathway Commons
Pathway Commons computed the links between genes from records about chemicals. Many just mean that two genes share a chemical or a treatment in the cited papers.

NTAQ1 has its expression controlled by TP53 [PMID 19946333].
NTAQ1 has its state changed by ABCC1 [PMID 12018890, 23052202, 26598702]; AQP9 [PMID 15336539, 16968895, 19100828, 23563754, 25953102, 26598702]; CSF3 [PMID 22940758, 26598702]; CXCL8 [PMID 25435355, 28238931]; HSPA1A [PMID 25435355, 31730894]; SLC2A1 [PMID 17064664, 26598702].
NTAQ1 is affected by 17beta-hydroxy-5alpha-androstan-3-one [PMID 29581250]; 2,3,7,8-tetrachlorodibenzodioxine [PMID 20106945, 21632981, 33387578]; Arsenic Trioxide [PMID 26598702]; N(alpha)-methyl-L-tryptophan [PMID 31054353]; Resveratrol [PMID 23557933]; all-trans-retinoic acid [PMID 33167477]; aristolochic acid A [PMID 33212167]; benzo[a]pyrene [PMID 25435355]; copper(II) sulfate [PMID 19549813]; cyclosporin A [PMID 20106945, 25562108, 27989131]; hydrogen peroxide [PMID 18951874]; nickel sulfate [PMID 22714537]; testosterone [PMID 33359661]; theophylline [PMID 18951874]; urethane [PMID 28818685]; valproic acid [PMID 23179753, 25979313, 29154799].